Organism: Fusobacterium nucleatum subsp. nucleatum (strain ATCC 25586 / DSM 15643 / BCRC 10681 / CIP 101130 / JCM 8532 / KCTC 2640 / LMG 13131 / VPI 4355)

Member: Phosphomethylpyrimidine synthase, gene thiC (FN1757), UniProt Q8RI60, EC 4.1.99.17
  5-amino-1-(5-phospho-beta-D-ribosyl)imidazole + S-adenosyl-L-methionine = 4-amino-2-methyl-5-(phosphooxymethyl)pyrimidine + CO + 5'-deoxyadenosine + formate + L-methionine + 3 H(+) [RHEA:24840]
  Cofactors: [4Fe-4S] cluster
  Function: Catalyzes the synthesis of the hydroxymethylpyrimidine phosphate (HMP-P) moiety of thiamine from aminoimidazole ribotide (AIR) in a radical S-adenosyl-L-methionine (SAM)-dependent reaction.
  Evidence for the pathway: by sequence model
Member: Thiazole synthase, gene thiG (FN1754), UniProt Q8RI63, EC 2.8.1.10
  [ThiS sulfur-carrier protein]-C-terminal-Gly-aminoethanethioate + 2-iminoacetate + 1-deoxy-D-xylulose 5-phosphate = [ThiS sulfur-carrier protein]-C-terminal Gly-Gly + 2-[(2R,5Z)-2-carboxy-4-methylthiazol-5(2H)-ylidene]ethyl phosphate + 2 H2O + H(+) [RHEA:26297]
  Location: Cytoplasm
  Evidence for the pathway: by sequence model

Sub-pathway: thiamine phosphate from 4-amino-2-methyl-5-diphosphomethylpyrimidine and 4-methyl-5-(2-phosphoethyl)-thiazole
Step 1 of 1: Thiamine-phosphate synthase, gene thiE (FN1758), UniProt Q8RI59, EC 2.5.1.3
  2-[(2R,5Z)-2-carboxy-4-methylthiazol-5(2H)-ylidene]ethyl phosphate + 4-amino-2-methyl-5-(diphosphooxymethyl)pyrimidine + 2 H(+) = thiamine phosphate + CO2 + diphosphate [RHEA:47844]
  2-(2-carboxy-4-methylthiazol-5-yl)ethyl phosphate + 4-amino-2-methyl-5-(diphosphooxymethyl)pyrimidine + 2 H(+) = thiamine phosphate + CO2 + diphosphate [RHEA:47848]
  4-methyl-5-(2-phosphooxyethyl)-thiazole + 4-amino-2-methyl-5-(diphosphooxymethyl)pyrimidine + H(+) = thiamine phosphate + diphosphate [RHEA:22328]
  Cofactors: Mg(2+)
  Evidence for the pathway: by sequence model

Pathway: thiamine diphosphate biosynthesis (cofactor biosynthesis) in Fusobacterium nucleatum subsp. nucleatum (strain ATCC 25586 / DSM 15643 / BCRC 10681 / CIP 101130 / JCM 8532 / KCTC 2640 / LMG 13131 / VPI 4355).
